Organism: Bos taurus
Type: enzyme
General function: Involved in protein binding
Specific function: May be important in developing and maintaining corneal transparency and for the structure of the stromal matrix.

Associated metabolites
Keratan; Poly-N-acetyllactosamine

Protein: Keratocan (gene KERA, UniProt O62702, BMDBP02246)